Ortholog: quinate dehydrogenase (quinone)
KEGG ortholog K05358
Symbol: quiA
EC: 1.1.5.8

[Reactions catalysed]
- Quinate + PQQ <=> PQQH2 + 3-Dehydroquinate (R01873)
- Shikimate + PQQ <=> 3-Dehydroshikimate + PQQH2 (R02415)

[Pathways]
- Phenylalanine, tyrosine and tryptophan biosynthesis (map00400)
- Metabolic pathways (map01100)
- Biosynthesis of secondary metabolites (map01110)

[Functional classification]
- Enzymes > 1. Oxidoreductases > 1.1  Acting on the CH-OH group of donors > 1.1.5  With a quinone or similar compound as acceptor > 1.1.5.8  quinate/shikimate dehydrogenase (quinone)

[Cross-references]
- GO: 0047519

[References]
- Elsemore DA and Ornston LN. The pca-pob supraoperonic cluster of Acinetobacter calcoaceticus contains quiA, the structural gene for quinate-shikimate dehydrogenase. J Bacteriol 176:7659-66 (1994) PMID:8002591
- Adachi O et al. 3-dehydroquinate production by oxidative fermentation and further conversion of 3-dehydroquinate to the intermediates in the shikimate pathway. Biosci Biotechnol Biochem 67:2124-31 (2003) doi:10.1271/bbb.67.2124
